Operon: ybaA
Species: Escherichia coli K-12 MG1655
Database: RegulonDB 14.5
Location: 476672-477025, forward strand
Promoter sequences: the transcription start is the capital letter

Genes in order:
1. ybaA (b0456): DUF1428 domain-containing protein YbaA

Transcription units:
- ybaA; activated by ppGpp. Weak evidence.
